Pathway: menaquinone biosynthesis
Organism: Paenarthrobacter aurescens (strain TC1)

Class: Quinol/quinone metabolism

Member: 2-succinyl-5-enolpyruvyl-6-hydroxy-3-cyclohexene-1-carboxylate synthase, gene menD (AAur_3107), UniProt A1R996, EC 2.2.1.9
  isochorismate + 2-oxoglutarate + H(+) = 5-enolpyruvoyl-6-hydroxy-2-succinyl-cyclohex-3-ene-1-carboxylate + CO2 [RHEA:25593]
  Cofactors: Mg(2+), Mn(2+), thiamine diphosphate
  Evidence for the pathway: by sequence model

Sub-pathway: menaquinol from 1,4-dihydroxy-2-naphthoate
Step 2 of 2: Demethylmenaquinone methyltransferase, gene menG (AAur_3102), UniProt A1R990, EC 2.1.1.163
  a 2-demethylmenaquinol + S-adenosyl-L-methionine = a menaquinol + S-adenosyl-L-homocysteine + H(+) [RHEA:42640]
  Function: Methyltransferase required for the conversion of demethylmenaquinol (DMKH2) to menaquinol (MKH2).
  Evidence for the pathway: by sequence model
